Metabolism and Chronic Inflammation: The Links Between Chronic Heart Failure and Comorbidities
Metabolism and Chronic Inflammation: The Links Between Chronic Heart Failure and Comorbidities. Zhiwei Li, et al. Front Cardiovasc Med. 2021;8:650278. PMC8131678, F4

Main possible shared mechanisms underlying HF and comorbidities. HF, comorbidities, and risk factors may have some shared chronic conditions such as insulin resistance, hypoxia, and chronic inflammation, these conditions aggravate HF and cause comorbidities. The mechanism of comorbidities contribute to HF can be clarified similarly. Cardiac energy metabolic remodeling may take place in these conditions mediated by activating the AMPK signaling. Metabolic remodeling can activate PI3K/AKT pathway, which promotes myocardial over-growth and cardiac hypertrophy and can cause mitochondrial injury. The mTOR signaling may be activated by AMPK and PI3K/AKT pathways can cause disturbed autophagy which aggravates the mitochondrial injury. Ischemia and hypoxia conditions can activate MAPK and HIF-1 pathways, which contribute to cardiac structure remodeling. Innate immune cells, mainly monocytes, macrophages, and neutrophils, can trigger the immune response and systemic inflammation by secreting IL-1β and IL-6. Moreover, the pro-inflammatory cytokines stimulate T cells to polarize to Th17 cells and release IL-17. Systemic inflammation can cause diastolic dysfunction and cardiac hypertrophy.

Text mining of the figure suggests these Homo sapiens genes: SETD2, MAPK1, MAPK3, MAPK11, MAPK12, MAPK13, MAPK14, MAPK8, MAPK9, MAPK10, PRKAA1, PRKAA2, PRKAB1, PRKAB2, PRKAG1, PRKAG2, PRKAG3, AKT1, AKT2, AKT3, PIK3CA, PIK3CB, PIK3CD, PIK3CG, PIK3R3, PIK3R4, PIK3R5, PIK3R6, PIK3R1, PIK3R2, GABPA, NFE2L2, NOS3, ENO4, IL13, IL33, IL17A, IL6
